PCNA: pathway-derived functional interactions
Reactome functional interaction network. Organism: Homo sapiens.

PCNA acts on [activation] RB1.
PCNA acts on [catalysis, same complex, shared input] ISG15, RPA1, RPA2, RPA3.
PCNA acts on [catalysis, shared input] UBA7.
PCNA acts on and is acted on by [activation, catalysis, same complex, shared input] RPS27A, UBA52, UBB, UBC.
PCNA acts on and is acted on by [catalysis, same complex, shared input] UBE2N, UBE2V2.
PCNA is acted on by [activation, catalysis] WRN.
PCNA is acted on by [activation, same complex, shared input] GADD45A.
PCNA is acted on by [activation] PCLAF.
PCNA is acted on by [catalysis, same complex, shared input] ACD, FEN1, LIG1, POLD1, POLD2, POLD3, POLD4, POT1, RFC1, RFC2, RFC3, RFC4, RFC5, TERF1, TERF2, TERF2IP, TINF2.
PCNA is acted on by [catalysis, shared input] SUMO1, UBE2I.
PCNA is acted on by [catalysis] BLM, LIG3, XRCC1.
PCNA is acted on by [expression control, same complex, shared input] BRCA1.
PCNA is acted on by [expression control] ATF3, CEBPB, CTCF, MAFK, RAD21, SIN3A, TAF1, TP53.
PCNA is functionally linked, without direction, to [predicted, same complex, shared input] CDK4.
PCNA is functionally linked, without direction, to [same complex, shared input] APEX1, AQR, BARD1, CCNH, CDK7, CHD1L, CUL4A, CUL4B, DDB1, DDB2, DNA2, DTL, ERCC1, ERCC2, ERCC3, ERCC4, ERCC5, ERCC6, ERCC8, ESR1, EXO1, GTF2H1, GTF2H2, GTF2H3, GTF2H4, GTF2H5, HLTF, ISY1, MAD2L2, MLH1, MNAT1, MSH2, MSH3, MSH6, NPLOC4, PARP1, PMS2, POLA1, POLA2, POLH, POLI, POLK, POLR2A, POLR2B, POLR2C, POLR2D, POLR2E, POLR2F, POLR2G, POLR2H, POLR2I, POLR2J, POLR2K, POLR2L, PPIE, PRIM1, PRIM2, PRPF19, RAD18, RAD51, RBX1, REV1, REV3L, SHPRH, SPRTN, TCEA1, TRIM25, UBE2B, UBE2L6, UFD1, USP1, USP10, USP43, USP7, UVSSA, VCP, WDR48, XAB2, XPA, ZNF830.
PCNA is functionally linked, without direction, to [same complex] CCNE1.
PCNA is functionally linked, without direction, to [shared input] POLB.
PCNA is inhibited by (-) [inhibition] RCHY1.